Caption: Metabolic pathway of methane in MOB cells.
Paper: Methane Elimination Using Biofiltration Packed With Fly Ash Ceramsite as Support Material. Meng-Ting Sun, et al. Front Bioeng Biotechnol. 2020;8:351. PMC7188830, F1
Pathway figure: Metabolic pathway of methane in MOB cells
